# Anthocyanidin 3-O-beta-D-glucoside
KEGG compound C15539
Also called: Anthocyanidin-3-O-D-glucoside

Properties
Formula: C21H19O10R2

Reactions
UDP-glucose + Anthocyanidin <=> UDP + Anthocyanidin 3-O-beta-D-glucoside (R03797, EC 2.4.1.115)
Malonyl-CoA + Anthocyanidin 3-O-beta-D-glucoside <=> CoA + Anthocyanidin 3-O-(6-O-malonyl-beta-D-glucoside) (R07255, EC 2.3.1.171)
p-Coumaroyl-CoA + Anthocyanidin 3-O-beta-D-glucoside <=> CoA + Anthocyanidin 3-O-[6-O-(4-hydroxycinnamoyl)-beta-D-glucoside] (R10237, EC 2.3.1.215)
UDP-D-xylose + Anthocyanidin 3-O-beta-D-glucoside <=> UDP + Anthocyanidin 3-O-beta-D-sambubioside (R10256, EC 2.4.2.51)
UDP-glucose + Anthocyanidin 3-O-beta-D-glucoside <=> UDP + Anthocyanidin-3,5-diglucoside (R10262, EC 2.4.1.298)
UDP-glucose + Anthocyanidin 3-O-beta-D-glucoside <=> UDP + Anthocyanidin 3-O-sophoroside (R10263, EC 2.4.1.297)

Comment
Generic compound in reaction hierarchy

Cross-references
PubChem: 17396531
